MNXR116894: reaction in the MetaNetX namespace

Reaction: Gibberellin A4 (MNXM1364183) + a reduced flavin (MNXM728238) + O2 (MNXM735438) = an oxidized flavin (MNXM729100) + 16alpha,17-epoxy gibberellin A4 (MNXM741716) + H2O (WATER)
Not balanced or not checked.
Compounds:
- Gibberellin A4 (MNXM1364183; keggC:C11864), C19H24O5, charge 0, SMILES C=C1C[C@]23C[C@H]1CC[C@H]2[C@@]12CC[C@H](O)[C@](C)(C(=O)O1)[C@H]2[C@@H]3C(=O)O
- a reduced flavin (MNXM728238; chebi:62787), C12H11N4O2*, charge 0, SMILES [*]N1C2=CC(C)=C(C)C=C2NC2=C1NC(=O)NC2=O
- O2 (MNXM735438; chebi:15379), O2, charge 0, SMILES O=O
- an oxidized flavin (MNXM729100; chebi:60531), C12H8N4O2*, charge -1, SMILES [*]N1C2=CC(C)=C(C)C=C2N=C2C(=O)[N-]C(=O)N=C21
- 16alpha,17-epoxy gibberellin A4 (MNXM741716; metacycM:CPD-12351), C19H23O6, charge -1, SMILES C[C@]12C(=O)O[C@]3(CC[C@@H]1O)[C@@H]1CC[C@@H]4C[C@]1(CC41CO1)[C@@H](C(=O)[O-])[C@@H]32
- H2O (WATER; mnx:WATER), H2O, charge 0, SMILES [H]O[H]
EC numbers: 1.14.14

The same reaction in each source database:
- MetaCyc RXN-11385: gibberellin A4 + a reduced [NADPH-hemoprotein reductase] + dioxygen => 16alpha,17-epoxy gibberellin A4 + an oxidized [NADPH-hemoprotein reductase] + H2O
